A KEGG ortholog group

Pathways:
- ABC transporters (map02010)

Functional classification:
- KEGG Orthology (KO) > Brite Hierarchies > Protein families: signaling and cellular processes > Transporters
- Enzymes > 7. Translocases > 7.4  Catalysing the translocation of amino acids and peptides > 7.4.2  Linked to the hydrolysis of a nucleoside triphosphate > 7.4.2.1  ABC-type polar-amino-acid transporter
- Transporters > ABC transporters, prokaryotic type > Phosphate and amino acid transporters > Lysine/arginine/ornithine transporter
- Transporters > ABC transporters, prokaryotic type > Phosphate and amino acid transporters > Histidine transporter

This ortholog is histidine transport system ATP-binding protein.
KEGG ortholog K10017
Symbol: hisP
EC: 7.4.2.1

Genes in model organisms:
- Escherichia coli K-12 MG1655: hisP
- Pseudomonas aeruginosa PAO1: hisP

Cross-references:
- COG: COG4598
- GO: 0005291 0015424
- TC: 3.A.1.3.1 3.A.1.3.29

References:
- Walshaw DL et al. Distribution of a sub-class of bacterial ABC polar amino acid transporter and identification of an N-terminal region involved in solute specificity. FEBS Lett 414:397-401 (1997) PMID:9315727
- Liu PQ et al. Modulation of ATPase activity by physical disengagement of the ATP-binding domains of an ABC transporter, the histidine permease. J Biol Chem 274:18310-8 (1999) doi:10.1074/jbc.274.26.18310
- Ren D et al. Stationary-phase quorum-sensing signals affect autoinducer-2 and gene expression in Escherichia coli. Appl Environ Microbiol 70:2038-43 (2004) doi:10.1128/AEM.70.4.2038-2043.2004
